Dicyclomine
Rattus norvegicus, Comparative Toxicogenomics Database, MeSH D004025

Effects on cell and tissue processes:
- Dicyclomine results in decreased regulation of heart rate, in Cardiovascular System (PMID 2331611)
